Pathway figure: Nanotechnology and immunotherapy for ovarian cancer (OC) targeting FSHR
Paper: Targeting the FSH/FSHR axis in ovarian cancer: advanced treatment using nanotechnology and immunotherapy. Fuqing Feng, et al. Front Endocrinol (Lausanne). 2024;15(NA). PMC11685086, F3
Text mining of the figure suggests these Homo sapiens genes: FSHB, CD8A, SCFV, HK2, CD28

Caption: Nanotechnology and immunotherapy for ovarian cancer (OC) targeting FSHR. Follicle-stimulating hormone peptide (FSHP) facilitates paclitaxel nanoparticles’ (NPs) targeting of ovarian carcinoma in vivo (14). The FSHP-NP-PTX system recognizes metastasic lymph nodes of ovarian cancer and can be captured by the lymph nodes by FSHP-NP-PTX passively targeting the lymphatic system, thereby significantly inhibiting cell proliferation (105). An siRNA-targeted NP delivery system with follicle-stimulating hormone (FSH)β 33-53 peptide as the targeting ligand inhibits the migration and invasion of ovarian clear cell cancer cells, which is an effective targeted therapy strategy for ovarian cancer and a stable delivery system for siRNA (106). FSH peptide-conjugated NPs with an increased amount of polyethylene glycol (PEG) grafting and encapsulated short hairpin RNA (shRNA) can silence the FSH target gene, growth-regulated oncogene α (gro-α) (107). Moli et al. (108) designed a novel FSH 33-targeting dendritic macromolecular nanocarrier as a potential delivery platform for OC cells that express FSHR, which is a highly effective active targeting medium and has the potential to block the FSH signaling pathway cascade while selectively delivering chemotherapy drugs, potentially enhancing its therapeutic effect. Preparation of ovarian cancer FSHR NP vector carrying therapeutic plasmid growth-regulating oncogene α (pGRO-a) short hairpin RNA (shRNA) (FP21-PEG-PEI/pGRO-a). A strategy to treat human ovarian cancer by redirecting primary human T cells to target FSHR laying a foundation for further development of FSHR-targeted immunotherapy (109). In addition, T-cells redirected against FSHR+ tumor cells with full-length FSH represent a promising therapeutic alternative against a broad range of ovarian malignancies, with negligible toxicity even in the presence of cognate targets in tumor-free ovaries (89). mAb targeting the external domain of FSHR using an in vivo-expressed FSHR vector and identifying an effective surface targeting mAb D2 AP 11 (10). DB7.2xD2AP11 DNA-encoded bispecific NK cell engager exhibits in vitro expression and binding to Siglec-7 and FSHR, which induces potent killing in multiple ovarian tumor lines and decreases tumor burden in vivo (110)
